Olanexidine gluconate (JAN)
KEGG drug D10451

Properties:
- Formula: C17H27Cl2N5. C6H12O7
- Exact mass: 567.2227
- Mol weight: 568.49

Efficacy:
- Disinfectant (topical)

Targets:
- lipopolysaccharide
- lipoteichoic acid

Classification:
- Therapeutic category of drugs in Japan > 2  Agents affecting individual organs > 26  Epidermides > 261  Antimicrobial agents > 2619  Others
- New drug approvals in Japan [br08318.html] > Drugs with new active ingredients
- New drug approvals in the USA, Europe and Japan [br08328.html] > Approval dates by FDA, EMA and PMDA

Comment:
- Biguanides
- Therapeutic category: 2619
- Chemical structure group: DG02845
- Product (DG02845): D10451<JP>

Cross-references:
- PubChem: 172232544
